Methanol
Xenopus laevis, Comparative Toxicogenomics Database, MeSH D000432

Methanol results in increased activity of protein:
- HSF1 (PMID 9551088)
